Pathway figure: Wound repair and fibrosis
Paper: Mechanisms of fibrosis: therapeutic translation for fibrotic disease. Thomas A Wynn, et al. Nat Med. ;18(7):1028-1040. PMC3405917, Figure 1
Candidate Homo sapiens genes, from OCR of the figure and alias matching: TSLP, TNF, IL25, IL33, EOS, TGFB1

Caption: Overview of wound repair and fibrosis. Epithelial and/or endothelial damage caused by various insults triggers complex interconnected wound-healing programs to quickly restore homeostasis. The coagulation pathway, which functions to stem blood loss, is triggered first, followed by acute inflammation and activation of innate immune mediators such as resident macrophages, neutrophils and dendritic cells. Epithelial and innate immune cell–derived cytokines subsequently influence the activation of the adaptive immune response. The tissue damage can also directly activate the adaptive immune response. Inflammatory and immune mediators (cytokines, chemokines and free radicals) attempt to eliminate the inciting factor while activating the resident quiescent fibroblasts into myofibroblasts that orchestrate angiogenesis and production of ECM components. Failure to adequately contain or eliminate the inciting factors can exacerbate the inflammatory response and lead to a chronic wound-healing response, with continued tissue damage, repair and regeneration, ultimately resulting in fibrosis. TSLP, thymic stromal lymphopoietin; Ab, antibody; PMN, polymorphonuclear leukocyte; EOS, eosinophil; Baso, basophil; Mast, mast cell.
